Vps54 mouse PMID:21354103
GO-CAM causal activity model. Organism: Mus musculus.
Gene products: Vps54

Activities:
1. activity of Vps54 [mutant phenotype: PMID 21354103]
   occurs in: spinal cord [PMID 21354103]
   part of: gene expression [PMID 21354103]

2. activity of Vps54 [mutant phenotype: PMID 21354103]
   occurs in: cerebrospinal fluid [PMID 21354103]
   part of: gene expression [PMID 21354103]